Flot1
Organism: Mus musculus
Protein name: Flotillin-1

Ligands in cell-cell communication lists:
1. Lgi3 (Leucine-rich repeat LGI family member 3): listed by LIANA mouse consensus